# WASHC5
Organism: Homo sapiens
Identifier: Q12768
Protein name: WASH complex subunit 5

Regulation collected from pathway and interaction resources:
1. FOXP3 (Forkhead box protein P3) regulates transcription of WASHC5 [HTRIdb; PMID 20554955]

Intercellular roles and location: intracellular, transmembrane